Organism: Psychromonadaceae/Aeromonadales
Source: RegPrecise 3
Regulator type: Transcription factor
Regulation mode: repressor
Genomes: Psychromonas sp. CNPT3 (2 genes); Psychromonas ingrahamii 37 (3 genes)
Most common sites: ACATGTATTTTAAATGCAACT, AGTTGCATTTAAAATACATGT, AGATGTAAAATAAATACATCT, ATATGCATTTAAGATGCCTCT, AGAAGTATTTTAAATGCATAT

Regulated gene orthologs, most conserved first:
- hmp (Flavohemoprotein (Hemoglobin-like protein) (Flavohemoglobin) (Nitric oxide dioxygenase) (EC 1.14.12.17)): 2 of 2 genomes (PCNPT3_03586, Ping_2905)
- nsrR (Nitrite-sensitive transcriptional repressor NsrR): 2 of 2 genomes (PCNPT3_03591, Ping_0631)
- nnrS (NnrS protein involved in response to NO): 1 of 2 genomes (Ping_0630)

Regulog: NsrR - Psychromonadaceae/Aeromonadales
Biological process: Nitrosative stress response
Effector: Nitric oxide
Regulator family: Rrf2
